MRPL9: pathway-derived functional interactions
Reactome functional interaction network. Organism: Homo sapiens.

- MRPL9 is acted on by [catalysis, same complex, shared input] AURKAIP1, CHCHD1, DAP3, ERAL1, KGD4, MRPS10, MRPS11, MRPS12, MRPS14, MRPS15, MRPS16, MRPS17, MRPS18A, MRPS18B, MRPS18C, MRPS2, MRPS21, MRPS22, MRPS23, MRPS24, MRPS25, MRPS26, MRPS27, MRPS28, MRPS30, MRPS31, MRPS33, MRPS34, MRPS35, MRPS5, MRPS6, MRPS7, MRPS9, PTCD3.
- MRPL9 is acted on by [catalysis, shared input] MTIF2, MTIF3.
- MRPL9 is functionally linked, without direction, to [same complex, shared input] GFM1, GFM2, MRPL58, MRRF, MTRF1L, TUFM.
- MRPL9 is functionally linked, without direction, to [same complex] GADD45GIP1, MRPL1, MRPL10, MRPL11, MRPL12, MRPL13, MRPL14, MRPL15, MRPL16, MRPL17, MRPL18, MRPL19, MRPL2, MRPL20, MRPL21, MRPL22, MRPL23, MRPL24, MRPL27, MRPL28, MRPL3, MRPL30, MRPL32, MRPL33, MRPL34, MRPL35, MRPL36, MRPL37, MRPL38, MRPL39, MRPL4, MRPL40, MRPL41, MRPL42, MRPL43, MRPL44, MRPL45, MRPL46, MRPL47, MRPL48, MRPL49, MRPL50, MRPL51, MRPL52, MRPL53, MRPL54, MRPL55, MRPL57, OXA1L.